Possible Homo sapiens genes, matched automatically to the figure's text: SOCS3, IL10RA, STAT3, TYK2, GSK3B

Caption: Interleukin-10 signaling pathway. Binding of interleukin-10 to its receptor causes phosphorylation of JAK1 and TYK2. Once phosphorylated, JAK1 further phosphorylates signal transducer and activator of transcription-3 through AMPK. The signal transducer and activator of transcription-3 translocates into the nucleus and upregulates anti-inflammatory genes. Interleukin-10 also activates PI3K/Akt/mTOC pathway and inhibits GSK3β to promote anti-inflammatory responses. Interleukin-6, on the contrary, also activates signal transducer and activator of transcription-3 pathway. However, it upregulates pro-inflammatory genes and causes inflammatory response. The signal transducer and activator of transcription-3 signaling can be inhibited by the suppressor of cytokine signaling 3
Paper: Interleukin-10: A double-edged sword in breast cancer. Chun-Ming Chang, et al. Tzu Chi Med J. 2021 Jul-Sep;33(3):203-211. PMC8323643, F1
Pathway figure: Interleukin-10: A double-edged sword in breast cancer
